Enzyme class EC 3.6.-.-: Hydrolases > Acting on acid anhydrides

Members:

- EC 3.6.1.-: In phosphorus-containing anhydrides
- EC 3.6.2.-: In sulfonyl-containing anhydrides
- EC 3.6.3.-: Acting on acid anhydrides; catalyzing transmembrane movement of substances
- EC 3.6.4.-: Acting on ATP; involved in cellular and subcellular movement
- EC 3.6.5.-: Acting on GTP; involved in cellular and subcellular movement
